Megf10
Organism: Mus musculus
Protein name: Multiple epidermal growth factor-like domains protein 10

Receptors in cell-cell communication lists:
- Abca1 (Phospholipid-transporting ATPase ABCA1): listed by LIANA mouse consensus